Regulon: Glycine regulon
Organism: Bacillus clausii KSM-K16
Source: RegPrecise 3
Regulator type: RNA regulatory element
Size: 3 genes in 1 operons
Method: comparative genomics reconstruction; positions are relative to the first gene's start codon
Biological process: Glycine metabolism
Effector: Glycine
Regulator family: RF00504
Regulog: Glycine - Bacillales

Regulated operons:
- gcvT-gcvP1-gcvP2. Element: GATGATGGTAAAGGG... at -274 (score 59.7); TTGACGCATCTCTGG... at -185 (score 35.1). Genes: gcvT (ABC2495): Aminomethyltransferase (glycine cleavage system T protein) (EC 2.1.2.10); gcvP1 (ABC2494): Glycine dehydrogenase [decarboxylating] (glycine cleavage system P1 protein) (EC 1.4.4.2); gcvP2 (ABC2493): Glycine dehydrogenase [decarboxylating] (glycine cleavage system P2 protein) (EC 1.4.4.2).
